Organism: Homo sapiens
Source: DisGeNet, disease

Members (53):
- ADH1B, ADH1C, ADH7, ANXA1, ANXA2, ANXA5, ATP7B, CCL2, CDKN2A, CLPTM1L, CRYAB, CYP1B1, DSPP, ENO1, FGA, GAPDH, GPN1, HMGCS2, HOXA5, HOXD10, HOXD11, HRAS, HSPA8, HSPB1, ICAM1, IL18, KRAS, KRT6B, LAMC3, LGALS7B, MGMT, MRPL13, MT1A, NAMPT, NDRG1, PGAM1, PIK3CA, PPIA, PRTFDC1, PTGS2, PTK2, RACK1, SERPINB3, SFN, SIRT3, SOD2, TIAM1, TP53, TPI1, TSC1
- TSC2, UMPS, VDAC2

Category: Mouth Neoplasms